RHEA:32575: (+)-alpha-pinene synthase

Enzyme classification: EC 4.2.3.121, (+)-alpha-pinene synthase
Equation: (2E)-geranyl diphosphate = (1R,5R)-alpha-pinene + diphosphate
Participants:
- (2E)-geranyl diphosphate [geranyl diphosphate(3−)]: CHEBI:58057; formula C10H17O7P2, charge -3; SMILES CC(C)=CCC/C(C)=C/COP(=O)([O-])OP(=O)([O-])[O-]
- (1R,5R)-alpha-pinene [(+)-α-pinene]: CHEBI:28261; formula C10H16, charge 0; SMILES CC1=CC[C@@H]2C[C@H]1C2(C)C
- diphosphate [diphosphate(3−)]: CHEBI:33019; formula HO7P2, charge -3; SMILES O=P([O-])([O-])OP(=O)([O-])O
Reaction SMILES (left to right): CC(C)=CCC/C(C)=C/COP(=O)([O-])OP(=O)([O-])[O-]>>CC1=CC[C@@H]2C[C@H]1C2(C)C.O=P([O-])([O-])OP(=O)([O-])O
Status: approved, chemically balanced.
Gene Ontology function: GO:0050550 pinene synthase activity
Cross-references: MetaCyc RXN-8563; KEGG R09974
Comment: Published in: "Functional expression and characterization of trichome-specific (-)-limonene synthase and a (+)-alpha-pinene synthase from Cannabis sativa." Guennewich N., Page J.E., Koellner T.G., Degenhardt J., Kutchan T.M. Nat. Prod. Commun. 2:223-232(2007).
Specific form of: (2E)-geranyl diphosphate = alpha-pinene + diphosphate (RHEA:25662)

Enzymes curated in Swiss-Prot (10 proteins, 5 organisms):
- Cannabis sativa (Hemp) (Marijuana): TPS1FN, (-)-limonene synthase TPS1FN, chloroplastic (A0A1V0QSF9; physiological direction left-to-right; experimental; PMID:28355238); TPS5FN, Myrcene synthase TPS5FN (A0A1V0QSG0; physiological direction left-to-right; experimental; PMID:28355238); TPS2FN, (+)-alpha-pinene synthase TPS2FN (A0A1V0QSH2; physiological direction left-to-right; experimental; PMID:28355238); TPS1, (-)-limonene synthase TPS1, chloroplastic (A7IZZ1; physiological direction left-to-right; experimental; PMID:31138625); TPS2, (+)-alpha-pinene synthase TPS2, chloroplastic (A7IZZ2; physiological direction left-to-right; experimental)
- Pinus banksiana (Jack pine) (Pinus divaricata): TPS-(+)Apin1, (+)-alpha pinene synthase 1, chloroplastic (R9QMR1; physiological direction left-to-right; experimental; PMID:23679205)
- Pinus contorta (Shore pine) (Lodgepole pine): TPS-(+)Apin1, (+)-alpha pinene synthase 1, chloroplastic (R9QMW2; physiological direction left-to-right; experimental; PMID:23679205); TPS-(-)camp/(+)Apin1, (-)-camphene synthase, chloroplastic (R9QMY8; physiological direction left-to-right; experimental; PMID:23679205)
- Pinus taeda (Loblolly pine): PT30, (+)-alpha-pinene synthase, chloroplastic (Q84KL3; experimental; PMID:12623076)
- Salvia officinalis (Sage): (+)-bornyl diphosphate synthase, chloroplastic (O81192; experimental; PMID:9614092)

Literature: PMID:8109979, PMID:8109978, PMID:3392006, PMID:6693393, PMID:10562434, PMID:12623076, PMID:3314988, PMID:9614092, PMID:2768265
